Reaction: H+ + NADPH + 2 trans,trans-Farnesyl diphosphate <-> NADP+ + 2 Diphosphate + Squalene (SABIO-RK)

Homo sapiens: squalene synthase (EC 2.5.1.21), FDFT1 (P37268). Source: Expression, purification, and characterization of the human squalene synthase: use of yeast and baculoviral systems (PMID 7864626).
  - NADPH + trans,trans-Farnesyl diphosphate + H+ => NADP+ + Squalene + Diphosphate; tissue liver; rate law Michaelis-Menten; recombinant; pH 7.4, 37 °C; concentration(NADPH) 0.005 M, Km(trans,trans-Farnesyl diphosphate) 2.3e-06 ± 5e-07 M, concentration(trans,trans-Farnesyl diphosphate) 0 to 1e-05 M, Vmax 8e-05 ± 7.667e-06 mol s^-1 g^-1
  - trans,trans-Farnesyl diphosphate + NADPH + H+ => Squalene + Diphosphate + NADP+; tissue liver; rate law Michaelis-Menten; recombinant; pH 7.4, 37 °C; concentration(NADPH) 0 to 0.005 M, Km(NADPH) 0.00043 ± 6e-05 M, concentration(trans,trans-Farnesyl diphosphate) 1e-05 M, Vmax 6.333e-05 ± 2.5e-06 mol s^-1 g^-1
  - H+ + trans,trans-Farnesyl diphosphate + NADPH => Squalene + Diphosphate + NADP+; tissue liver; inhibited by Zaragozic acid C; rate law Competitive inhibition; recombinant; pH 7.4, 37 °C; Vmax 8.167e-05 ± 3e-06 mol s^-1 g^-1, concentration(trans,trans-Farnesyl diphosphate) 0 to 1e-05 M, Km(trans,trans-Farnesyl diphosphate) 2.6e-06 ± 4e-07 M, concentration(NADPH) 0.005 M, Ki(Zaragozic acid C) 2.5e-10 ± 6e-11 M
  - H+ + NADPH + trans,trans-Farnesyl diphosphate => Diphosphate + Squalene + NADP+; tissue liver; inhibited by Zaragozic acid C
  - NADPH + H+ + trans,trans-Farnesyl diphosphate => NADP+ + Squalene + Diphosphate; tissue liver; inhibited by Zaragozic acid C